Pathway figure: Ergosterol biosynthesis pathway in S
Paper: Aspergillus fumigatus C-5 Sterol Desaturases Erg3A and Erg3B: Role in Sterol Biosynthesis and Antifungal Drug Susceptibility. Laura Alcazar-Fuoli, et al. Antimicrob Agents Chemother. 2006 Feb;50(2):453-460. PMC1366924, FIG. 1
Automatic matches of the figure's words to Homo sapiens gene names (unchecked): ERG, MSMO1, CUZD1, C5, KCNH6, CYP51A1

Caption: Ergosterol biosynthesis pathway in S. cerevisiae (, ).
